ARNT-HIF1A complex

Organism: Homo sapiens

Subunits
Aryl hydrocarbon receptor nuclear translocator (ARNT, UniProt P27540). Required for activity of the Ah (dioxin) receptor. This protein is required for the ligand-binding subunit to translocate from the cytosol to the nucleus after ligand binding. The complex then initiates transcription of genes involved in the activation of PAH procarcinogens. The heterodimer with HIF1A or EPAS1/HIF2A functions as a transcriptional regulator of the adaptive response to hypoxia.
Hypoxia-inducible factor 1-alpha (HIF1A, UniProt Q16665). Functions as a master transcriptional regulator of the adaptive response to hypoxia. Under hypoxic conditions, activates the transcription of over 40 genes, including erythropoietin, glucose transporters, glycolytic enzymes, vascular endothelial growth factor, HILPDA, and other genes whose protein products increase oxygen delivery or facilitate metabolic adaptation to hypoxia. Plays an essential role in embryonic vascularization, tumor angiogenesis and pathophysiology of ischemic disease. Heterodimerizes with ARNT; heterodimer binds to core DNA sequence 5'-TACGTG-3' within the hypoxia response element (HRE) of target gene promoters (By similarity). Activation requires recruitment of transcriptional coactivators such as CREBBP and EP300. Activity is enhanced by interaction with both, NCOA1 or NCOA2. Interaction with redox regulatory protein APEX seems to activate CTAD and potentiates activation by NCOA1 and CREBBP. Involved in the axonal distribution and transport of mitochondria in neurons during hypoxia.